EC 3.1.3.48: protein-tyrosine-phosphatase (BRENDA) (part 20 of 26)
Reaction: [a protein]-tyrosine phosphate + H2O = [a protein]-tyrosine + phosphate
Function in Mycobacterium tuberculosis: physiological function (MptpA and MptpB selectively dephosphorylate human host proteins involved in interferon-gamma signaling pathways, thereby preventing the initiation of host defense mechanisms, overview) [Noeren-Mueller 2008]; metabolism (MPtpA is a signalling protein belonging to the tyrosine phosphatase superfamily, and is involved in phagocytosis and is active in virulent mycobacterial form) [Chandra 2010]; physiological function (low molecular weight protein-tyrosine phosphatase A is a key virulence factor of Mycobacterium tuberculosis, the enzyme is essential for infection of host macrophages) [Stehle 2012]; physiological function (protein tyrosine phosphatase B is a virulence factor secreted into the host macrophage) [He 2013]; physiological function (the enzyme is active on protein substrates that play a relevant role in cell energy metabolism. PtpA-mediated dephosphorylation may affect pathways involved in cell energy metabolism, particularly the beta oxidation of fatty acids through modulation of TFP activity and/or cell distribution) [Margenat 2015]
Localisation in Mycobacterium tuberculosis: extracellular (MptpA and MptpB are secreted in host lung) [Noeren-Mueller 2008]
Post-translational modification in Mycobacterium tuberculosis: S-nitrosylation [Heneberg 2014]; phosphoprotein (phosphorylation at Tyr128 and Tyr129 is catalyzed by the kinase PtkA) [Stehle 2012]
Variants in Mycobacterium tuberculosis: C11S (MPtpA catalytic site, no enzymic activity) [Koul 2000]; C160S (MPtpB catalytic site, no enzymic activity) [Koul 2000]; C11A (inactive) [Heneberg 2014]; C16A (the mutant retains the activity similar to the wild type enzyme) [Heneberg 2014]; C53A (the mutant is insensitive to S-nitrosoglutathione treatment) [Heneberg 2014]; D126A (site-directed mutagenesis, mutant PtpA D126A behaves similarly to the PtpA wild-type through the whole expression and purification procedure, suggesting that this mutation does not significantly alter the enzyme structure, but there is a small rearrangement in the protein conformation of the mutant. PtpA wild-type and PtpA D126A mutant present similar values of Km , while the kcat for PtpA D126A is 40fold lower compared to wild-type PtpA, mutant D126A is barely active. PtpA D126A is covalently immobilized on a CM5 sensor chip to assess by surface plasmon resonance (SPR) its ability to bind specifically to macrophage components, SPR analysis of protein-protein interaction, overview) [Margenat 2015]
Subunits in Mycobacterium tuberculosis: x * 17500, MPtpA, x * 30000, MPtpB, deduced from gene sequence [Koul 2000]; x * 17500, calculated from amino acid sequence [Stehle 2012]
Molecular weight in Mycobacterium tuberculosis: 17500 Da (x * 17500, MPtpA, x * 30000, MPtpB, deduced from gene sequence) [Koul 2000]; 30000 Da (x * 17500, MPtpA, x * 30000, MPtpB, deduced from gene sequence) [Koul 2000]; 17500 Da (x * 17500, calculated from amino acid sequence) [Stehle 2012]
pH optimum in Mycobacterium tuberculosis: 8 (assay at) [Chiaradia 2008]; 7.5 (assay at) [Chandra 2010]; 2.6 (assay at) [Margenat 2015]
Temperature optimum in Mycobacterium tuberculosis: 37 °C (assay at) [Chiaradia 2008]; 25 °C (assay at) [Chandra 2010]; 30 °C (assay at) [Margenat 2015]
Crystal structure in Mycobacterium tuberculosis: and structural study, modeling of chloride ion and glycerol into active site [Madhurantakam 2005]; in complex with phosphate [Grundner 2005]
Cloning in Mycobacterium tuberculosis: expressed in Escherichia coli BL21(DE3)pLysS cells [Stehle 2012]; gene ptpA, recombinant expression of His-tagged wild-type and mutant enzymes in Escherichia coli strain BL21(DE3) [Margenat 2015]
Purification in Mycobacterium tuberculosis: glutathione S-transferase fusion proteins [Koul 2000]; Ni-NTA column chromatography and Superdex 75 gel filtration [Stehle 2012]; recombinant His-tagged wild-type and mutant enzymes from Escherichia coli strain BL21(DE3) by nickel affinity chromatography and gel filtration [Margenat 2015]
Application in Mycobacterium tuberculosis: drug development (inhibition of MptpA and MptpB represents a promising strategy for the development of selective antibiotics against this severe pathogen) [Noeren-Mueller 2008]; drug development (MptpB is a promising target for anti-tuberculosis drug development) [Tan 2009]
Names used in Mycobacterium tuberculosis: MPtpA [Koul 2000, Noeren-Mueller 2008, Chandra 2010, Stehle 2012]; MPtpB [Koul 2000, Noeren-Mueller 2008, Tan 2009]; PtpB [Grundner 2005, He 2013]; protein tyrosine phosphatase B [Noeren-Mueller 2008, Tan 2009, He 2013]; protein tyrosine phosphatase [Chiaradia 2008, Rawls 2009, Heneberg 2014, Margenat 2015]; PtpA [Chiaradia 2008, Rawls 2009, Heneberg 2014, Margenat 2015]; the enzyme is a member of the PTP family [Tan 2009]; protein tyrosine phosphatase A [Chandra 2010]; LMW-PTP [Heneberg 2014, Stehle 2012]; low molecular weight protein-tyrosine phosphatase A [Stehle 2012]; protein-tyrosine phosphatase [Stehle 2012]; PTP [Stehle 2012]; probable low molecular weight protein-tyrosine-phosphatase (UniProt) [Margenat 2015]

Protein in Rattus norvegicus: studied in [Tamura 1986, Okada 1986, Gallis 1981, Foulkes 1981, Foulkes 1983, Shintani 1997, Zhang 1995, Calera 2000, Seligman 2004, Fukaya 2004, Santos 2005, Matozo 2006, Noordman 2006, Braithwaite 2008, Fukuda 2010, Motohashi 2014]; enzymes PTP-I, PTP-II, PTP-III [Brunati 1985]; alternative splicing produces 3 isoforms: PTPxi-A, the full-length form, PTPxi-B, the short form and PTPxi-S an extracellular variant [Nishiwaki 1998]; Ptprf (Q64604) [Pot 1991]; isozyme OST-PTP [Chengalvala 2001]; isoform Shp2 [Easton 2006]; male Wistar rats [Navarrete-Vazquez 2009]; adult female Sprague Dawley rats [Nakashima 2008]
Natural substrates and products in Rattus norvegicus: protein-tyrosine phosphatases are signaling molecules that are involved in numerous cellular mechanisms such as cell growth and proliferation, cell cycle regulation, and cytoskeletal integrity [Zhang 1995]; LAR, PTPalpha and PTP1B may act upon cell surface insulin receptors [Calera 2000]; enzyme activity is correlated with sperm thiol status and tyrosine phosphorylation of sperm proteins during maturation is promoted by thiol oxidation and diminished enzyme [Seligman 2004]; enzyme isoform Shp2 is required for complete activation of mitogen-activated protein kinases MAPKs by brain-derived neurotropic factor [Easton 2006]; [a protein]-tyrosine phosphate + H2O -> [a protein]-tyrosine + phosphate [Motohashi 2014]
Substrates and products in Rattus norvegicus: inactive towards phosphoseryl histone [Tamura 1986]; phosphotyrosyl histone + H2O -> ? + phosphate [Tamura 1986]; 4-nitrophenyl phosphate + H2O -> 4-nitrophenol + phosphate [Okada 1986, Zhang 1995, Pot 1991, Santos 2005, Braithwaite 2008, Fukuda 2010]; phosphotyrosine + H2O -> tyrosine + phosphate [Okada 1986, Zhang 1995, Matozo 2006]; phosphotyrosine serum albumin + H2O -> ? + phosphate [Brunati 1985]; poly(Glu,Tyr) + H2O -> ? + phosphate [Brunati 1985]; 1-naphthyl phosphate + H2O -> 1-naphthol + phosphate [Zhang 1995]; 4-methylumbelliferyl phosphate + H2O -> 4-methylumbelliferone + phosphate [Zhang 1995]; phenyl phosphate + H2O -> phenol + phosphate [Zhang 1995]; DRVpYIHPFHL + H2O -> DRVYIHPFHL + phosphate [Pot 1991]; acts specifically on phosphorylated tyrosine [Chengalvala 2001]; tyrosine-phosphorylated Raytide + H2O -> Raytide + phosphate [Chengalvala 2001]; phosphoserine + H2O -> serine + phosphate [Fukaya 2004]; phosphothreonine + H2O -> threonine + phosphate [Fukaya 2004]; phosphotyrosine + H2O -> tyrosine + phosphate (best substrate) [Fukaya 2004]; phosphorylated extracellular signal-regulated kinase 1 + H2O -> extracellular signal-regulated kinase 1 + phosphate [Noordman 2006]; phosphorylated extracellular signal-regulated kinase 2 + H2O -> extracellular signal-regulated kinase 2 + phosphate [Noordman 2006]; phosphorylated ERK + H2O -> ERK + phosphate (the cleavage of STEP leads to a catalytically active form, but this cleaved form no longer binds to and dephosphorylates its substrate phosphorylated ERK) [Braithwaite 2008]
Metals and ions in Rattus norvegicus: Mg2+ (Mg2+ or Mn2+ required) [Tamura 1986]; Mn2+ (Mg2+ or Mn2+ required) [Tamura 1986]; activity not dependent on divalent cations [Okada 1986]
Activators (+) in Rattus norvegicus: EDTA (activation) [Okada 1986, Brunati 1985]; CaCl2 (0.01 mM, significant enhancement of activity) [Fukaya 2004]; Calmodulin (0.0025 to 0.005 mM, significant enhancement of activity) [Fukaya 2004]; cysteine (dependent) [Matozo 2006]
Inhibitors (-) in Rattus norvegicus: H3VO4 [Tamura 1986, Okada 1986, Foulkes 1983]; NaF [Tamura 1986]; Zn2+ [Tamura 1986, Okada 1986, Brunati 1985, Foulkes 1981, Foulkes 1983]; Mg2+ [Okada 1986]; H3VO4 (no effect on PTP-I but PTP-III inhibited) [Brunati 1985]; molybdate (no effect on PTP-I, PTP-III inhibited) [Brunati 1985]; phosphate [Zhang 1995]; iodoacetic acid [Pot 1991]; molybdate [Pot 1991]; N-ethylmaleimide [Pot 1991]; p-hydroxymercuribenzoate [Pot 1991]; in absence of externally added Ca2+, no effect of ethylene glycol bis(2-amino-ethylether) N,N,NĀ,NĀ-tetracetic acid or trifluoperazine. Not inhibitory: okadaic acid [Fukaya 2004]; regucalcin (regulatory protein in intracellular signaling) [Fukaya 2004]; vanadate [Fukaya 2004]; 4-chloro-N-(6-ethoxy-1,3-benzothiazol-2-yl)benzenesulfonamide [Navarrete-Vazquez 2009]; 4-chloro-N-(6-methoxy-1,3-benzothiazol-2-yl)benzenesulfonamide [Navarrete-Vazquez 2009]; 4-chloro-N-(6-methyl-1,3-benzothiazol-2-yl)benzenesulfonamide [Navarrete-Vazquez 2009]; 4-chloro-N-(6-nitro-1,3-benzothiazol-2-yl)benzenesulfonamide [Navarrete-Vazquez 2009]; 4-fluoro-N-(6-nitro-1,3-benzothiazol-2-yl)benzenesulfonamide [Navarrete-Vazquez 2009]; 4-methoxy-N-(6-methoxy-1,3-benzothiazol -2-yl)benzenesulfonamide [Navarrete-Vazquez 2009]; 4-methoxy-N-(6-methyl-1,3-benzothiazol-2-yl)benzenesulfonamide [Navarrete-Vazquez 2009]; 4-methoxy-N-(6-nitro-1,3-benzothiazol-2-yl)benzenesulfonamide [Navarrete-Vazquez 2009]; 4-methyl-N-(6-methyl-1,3-benzothiazol-2-yl)benzenesulfonamide [Navarrete-Vazquez 2009]; 4-methyl-N-(6-nitro-1,3-benzothiazol-2-yl)benzenesulfonamide [Navarrete-Vazquez 2009]; 4-nitro-N-(6-nitro-1,3-benzothiazol-2-yl)benzenesulfonamide [Navarrete-Vazquez 2009]; benzenesulfonamide [Navarrete-Vazquez 2009]; inhibitor docking studies with PTP-1B, overview [Navarrete-Vazquez 2009]; N-(4-([(6-ethoxy-1,3-benzothiazol-2-yl)amino]sulfonyl)phenyl)acetamide [Navarrete-Vazquez 2009]; N-(4-([(6-methoxy-1,3-benzothiazol-2-yl)amino]sulfonyl)phenyl)acetamide [Navarrete-Vazquez 2009]; N-(4-([(6-methyl-1,3-benzothiazol-2-yl)amino]sulfonyl)phenyl)acetamide [Navarrete-Vazquez 2009]; N-(4-[[(6-nitro-1,3-benzothiazol-2-yl)amino]sulfonyl]-phenyl)acetamide [Navarrete-Vazquez 2009]; N-(6-chloro-1,3-benzothiazol-2-yl)-4-nitrobenzenesulfonamide [Navarrete-Vazquez 2009]; N-(6-ethoxy-1,3-benzothiazol-2-yl)-4-methoxybenzenesulfonamide [Navarrete-Vazquez 2009]; N-(6-ethoxy-1,3-benzothiazol-2-yl)-4-methylbenzenesulfonamide [Navarrete-Vazquez 2009]; N-(6-ethoxy-1,3-benzothiazol-2-yl)-4-nitrobenzene sulfonamide (linear mixed-type inhibition, shows in vivo antihyperglycemic activity) [Navarrete-Vazquez 2009]
Inhibitors (-) in Rattus norvegicus: N-(6-ethoxy-1,3-benzothiazol-2-yl)benzenesulfonamide [Navarrete-Vazquez 2009]; N-(6-fluoro-1,3-benzothiazol-2-yl)-4-nitrobenzenesulfonamide [Navarrete-Vazquez 2009]; N-(6-methoxy-1,3-benzothiazol-2-yl)-4-methylbenzenesulfonamide [Navarrete-Vazquez 2009]; N-(6-methoxy-1,3-benzothiazol-2-yl)-4-nitrobenzenesulfonamide [Navarrete-Vazquez 2009]; N-(6-methoxy-1,3-benzothiazol-2-yl)benzenesulfonamide [Navarrete-Vazquez 2009]; N-(6-methyl-1,3-benzothiazol-2-yl)-4-nitrobenzenesulfonamide (linear mixed-type inhibition, shows in vivo antihyperglycemic activity) [Navarrete-Vazquez 2009]; N-(6-methyl-1,3-benzothiazol-2-yl)benzenesulfonamide [Navarrete-Vazquez 2009]; JTT-551 (i.e. monosodium (([5-(1,1-dimethylethyl)thiazol-2-yl]methyl) ([(4-(4-[4-(1-propylbutyl)phenoxy]methyl)phenyl)thiazol-2-yl]methyl)amino)acetate, a specific protein tyrosine phosphatase 1B inhibitor in vitro and in vivo, mixed-type inhibition mode versus PTPB1, overview. The inhibitor shows a hypoglycaemic effect in rat L6 cells, overview) [Fukuda 2010]; potassium bisperoxo(1,10-phenanthroline)oxovanadate(V) (i.e. [bpV(phen)], the peroxovanadium compound is a stable, potent and selective protein tyrosine phosphatase inhibitor. It protects dorsal column sensory axons and white matter and rescues sensory-evoked potentials in vivo after treatement with PTP or spinal cord injury, overview) [Nakashima 2008]
Ki in Rattus norvegicus: 0.0071 mM for N-(6-methyl-1,3-benzothiazol-2-yl)-4-nitrobenzenesulfonamide [Navarrete-Vazquez 2009]; 0.0204 mM for N-(6-ethoxy-1,3-benzothiazol-2-yl)-4-nitrobenzene sulfonamide [Navarrete-Vazquez 2009]; 0.00022 mM for JTT-551 (pH 7.5, 22°C, PTPB1) [Fukuda 2010]; 0.0093 mM for JTT-551 (pH 7.5, 22°C, TCPTP) [Fukuda 2010]; 0.03 mM for JTT-551 (above, pH 7.5, 22°C, CD45 and LAR) [Fukuda 2010]
IC50 in Rattus norvegicus: 0.0195 mM for N-(6-methyl-1,3-benzothiazol-2-yl)-4-nitrobenzenesulfonamide [Navarrete-Vazquez 2009]; 0.0409 mM for N-(6-ethoxy-1,3-benzothiazol-2-yl)-4-nitrobenzene sulfonamide [Navarrete-Vazquez 2009]
KM in Rattus norvegicus: 2 mM for 4-nitrophenyl phosphate [Okada 1986]; 2 mM for phosphotyrosine [Okada 1986]; 0.892 mM for 4-nitrophenyl phosphate (pH 5.5) [Zhang 1995]; 0.953 mM for 4-methylumbelliferyl phosphate (pH 5.5) [Zhang 1995]; 1.19 mM for 1-naphthyl phosphate (pH 7.5) [Zhang 1995]; 1.88 mM for 1-naphthyl phosphate (pH 5.5) [Zhang 1995]; 2.01 mM for phosphotyrosine (pH 5.5) [Zhang 1995]; 2.04 mM for Phenyl phosphate (pH 5.5) [Zhang 1995]; 2.41 mM for 4-methylumbelliferyl phosphate (pH 7.5) [Zhang 1995]; 5.05 mM for 4-nitrophenyl phosphate (pH 7.5) [Zhang 1995]; 18.3 mM for Phenyl phosphate (pH 7.5) [Zhang 1995]; 21.7 mM for phosphotyrosine (pH 7.5) [Zhang 1995]; 0.118 mM for DRVpYIHPFHL [Pot 1991]; 0.42 mM for 4-nitrophenyl phosphate [Pot 1991]
kcat in Rattus norvegicus: 0.34 s-1 for 1-naphthyl phosphate (pH 7.5) [Zhang 1995]; 5.32 s-1 for 1-naphthyl phosphate (pH 5.5) [Zhang 1995]; 10.1 s-1 for 4-methylumbelliferyl phosphate (pH 7.5) [Zhang 1995]; 11.6 s-1 for 4-nitrophenyl phosphate (pH 7.5) [Zhang 1995]; 11.8 s-1 for Phenyl phosphate (pH 7.5) [Zhang 1995]; 13.1 s-1 for phosphotyrosine (pH 7.5) [Zhang 1995]; 64.9 s-1 for Phenyl phosphate (pH 5.5) [Zhang 1995]; 72.9 s-1 for phosphotyrosine (pH 5.5) [Zhang 1995]; 75.3 s-1 for 4-nitrophenyl phosphate (pH 5.5) [Zhang 1995]; 79.9 s-1 for 4-methylumbelliferyl phosphate (pH 5.5) [Zhang 1995]; 3.1 s-1 for DRVpYIHPFHL [Pot 1991]; 6.1 s-1 for 4-nitrophenyl phosphate [Pot 1991]
Specific activity in Rattus norvegicus: 16.2 µmol/min/mg [Pot 1991]; 9 µmol/min/mg (pH 7.2, 22°C) [Santos 2005]
Function in Rattus norvegicus: malfunction (protein tyrosine phosphatases inactivate neurotrophic factor receptors and downstream intracellular signaling molecules causing neurodegeneration and loss of sensoric functions, overview) [Nakashima 2008]; small-molecule protein tyrosine phosphatase inhibition is a neuroprotective treatment after spinal cord injury in adult rats [Nakashima 2008]; physiological function (protein tyrosine phosphatase-PEST regulates mast cell-activating signals in protein tyrosine phosphatase activity-dependent and -independent manners) [Motohashi 2014]
Expression in Rattus norvegicus: up-regulated (PTP-PEST mRNA expression is significantly induced upon the high-affinity IgE receptor FceRI-crosslinking) [Motohashi 2014]
Localisation in Rattus norvegicus: cytosol [Tamura 1986, Noordman 2006]; cytosol (20-30% membrane-bound, 70-80% cytosolic) [Brunati 1985]; plasma membrane (20-30% membrane-bound, 70-80% cytosolic) [Brunati 1985]; plasma membrane [Foulkes 1981]; cytosol (the PTPase family contains both cell surface transmembrane receptor forms and cytolasmic nonreceptor forms. The receptor forms generally have an extracellular domain, a single transmembrane region, and one or two cytoplasmic PTPase domains. The intracellular PTPases contain a single catalytic domain and various amino- or carboxy-terminal extensions including SH2-domains that may have targeting or regulatory functions. The catalytic domain is the only structural element with an amino acid sequence identical among all PTPases from bacteria to mammals) [Zhang 1995]; plasma membrane (the PTPase family contains both cell surface transmembrane receptor forms and cytoplasmic nonreceptor forms. The receptor forms generally have an extracellular domain, a single transmembrane region, and one or two cytoplasmic PTPase domains. The intracellular PTPases contain a single catalytic domain and various amino- or carboxy-terminal extensions including SH2-domains that may have targeting or regulatory functions. The catalytic domain is the only structural element with an amino acid sequence identical among all PTPases from bacteria to mammals) [Zhang 1995]; cytosol (PTP1B, IRS-1, SHPT2/Syp) [Calera 2000]; microsome (PTP1B, IRS-1, light microsomes) [Calera 2000]; detailed study on subcellular distribution of isozymes [Calera 2000]; plasma membrane (isozymes PTPalpha, LAR) [Calera 2000]; microsome [Fukaya 2004]; membrane [Noordman 2006]; cytoplasm (isoforms STEP46 and STEP33 are found predominantly in the cytoplasmic fraction) [Braithwaite 2008]; membrane (the majority of STEP61 is found in membrane-bound compartments) [Braithwaite 2008]; soluble (there is a significant processing of STEP after ischemia to generate a novel species, STEP33, resulting in a redistribution of STEP from membrane-bound to soluble compartments) [Braithwaite 2008]
Source tissue in Rattus norvegicus: liver [Tamura 1986, Foulkes 1981, Fukaya 2004]; brain [Okada 1986, Nishiwaki 1998, Noordman 2006]; spleen [Brunati 1985]; Rous sarcoma cell virus-transformed and normal [Gallis 1981]; osteoblast (primary osteoblast) [Chengalvala 2001]; adipocyte [Calera 2000]; spermatozoon (epididymal spermatozoon, changes in thiol status during sperm maturation affect enzyme protein levels and activity. Tyrosine phosphorylation is significantly increased in several sperm tails during maturation. Enzyme activity is higher in the caput spermatozoa, which have a high thiol content, than in the cauda spermatozoa, with low thiol content) [Seligman 2004]; NB-1643 cell (neuroblastoma cell) [Easton 2006]; Rat2 cell [Easton 2006]; PC-12 cell [Noordman 2006]; brain (in global cerebral ischemia STEP mRNA is selectively down-regulated in brain areas susceptible to ischemic damage, while in regions of the brain that are relatively resistant to ischemic damage STEP mRNA levels are increased) [Braithwaite 2008]; dentate gyrus [Braithwaite 2008]; hippocampus [Braithwaite 2008]; L-6 myoblast cell (a skeletal myoblast cell line) [Fukuda 2010]; T-lymphocyte [Fukuda 2010]; neuron [Nakashima 2008]; spinal cord [Nakashima 2008]; basophilic leukemia cell [Motohashi 2014]; RBL-2H3 cell [Motohashi 2014]
Post-translational modification in Rattus norvegicus: side-chain modification (alternative splicing of the brain enzyme produces 3 isoforms: PTPxi-A, the full-length form, PTPxi-B, the short form and PTPxi-S an extracellular variant, all three variants are chondroitin sulfate proteoglycans) [Nishiwaki 1998]; glycoprotein (receptor-type protein tyrosine phosphatase, isoforms RPTPgamma-A, RPTPgamma-B, RPTPgamma-C, RPTPgamma-S are glycoproteins) [Shintani 1997]; phosphoprotein (aggregation of the high-affinity IgE receptor FceRI induces the phosphorylation of PTP-PEST at Ser39, thus resulting in the suppression of enzyme activity) [Motohashi 2014]
Variants in Rattus norvegicus: enzyme activity is significantly suppressed in the liver microsomes of regucalcin transgenic rats [Fukaya 2004]
Subunits in Rattus norvegicus: monomer (1 * 23000, SDS-PAGE) [Okada 1986]; x * 185000, SDS-PAGE [Chengalvala 2001]; consists of two tandemly repeated phosphatase domains in the cytoplasmic region, domain CD1 is enzymatically active and is influenced by the catalytically inactive domain CD2 [Chengalvala 2001]; x * 41000, SDS-PAGE, recombinant catalytic domain of protein tyrosine phosphatase ny, His-tag free [Santos 2005]
Molecular weight in Rattus norvegicus: 23000 Da (gel filtration) [Okada 1986]; 30000 Da (PTP-II, gel filtration) [Brunati 1985]; 190000 Da (receptor-type protein tyrosine phosphatase, isoform RPTPgamma-A, treatment with N-glycanase reduce the value to 175000 Da) [Shintani 1997]; 185000 Da (x * 185000, SDS-PAGE) [Chengalvala 2001]; 41000 Da (x * 41000, SDS-PAGE, recombinant catalytic domain of protein tyrosine phosphatase ny, His-tag free) [Santos 2005]; 43000 Da (His-tagged recombinant enzyme, SDS-PAGE) [Matozo 2006]; 33000 Da (low molecular-weight isoform STEP33, SDS-PAGE) [Braithwaite 2008]; 46000 Da (recombinant STEP46, SDS-PAGE) [Braithwaite 2008]; 61000 Da (STEP61, SDS-PAGE) [Braithwaite 2008]
pH optimum in Rattus norvegicus: 9 [Tamura 1986]; 5-5.5 [Okada 1986]; 7.5 (assay at) [Fukuda 2010]
pH range in Rattus norvegicus: 4.5-7 [Okada 1986]
Temperature optimum in Rattus norvegicus: 22 °C (assay at room temperature) [Fukuda 2010]
pI in Rattus norvegicus: 7.2 (calculated, recombinant catalytic domain of protein tyrosine phosphatase ny, His-tag free) [Santos 2005]; 7.3 (isoelectric focusing, recombinant catalytic domain of protein tyrosine phosphatase ny, His-tag free) [Santos 2005]
Thermal stability in Rattus norvegicus: 18 °C (stable) [Santos 2005]
Storage in Rattus norvegicus: 0°C, highly purified preparation, complete loss of activity after 1 week [Okada 1986]
Crystal structure in Rattus norvegicus: hanging drop vapour diffusion method with 20% PEG 10000, 0.1 M MES pH 6.5 [Matozo 2006]
Cloning in Rattus norvegicus: receptor-type protein tyrosine phosphatase, isoforms RPTPgamma-A, RPTPgamma-B, RPTPgamma-C, RPTPgamma-S, expression in COS7 cells [Shintani 1997]; catalytic domain of receptor-like protein tyrosine phosphatase [Pot 1991]; intracellular catalytic domain of protein tyrosine phosphatase ny [Santos 2005]; expressed in Escherichia coli strain BL21(DE3) [Matozo 2006]; STEP46 is expressed in Escherichia coli [Braithwaite 2008]
Purification in Rattus norvegicus: catalytic domain [Pot 1991]; recombinant His-tagged catalytic domain of protein tyrosine phosphatase ny [Santos 2005]; c16/10 glass column chromatography, Superdex 200HL 26/60 gel filtration [Matozo 2006]; glutathione Sepharose beads chromatography [Braithwaite 2008]
Application in Rattus norvegicus: medicine (PTPalpha and PTP1B responsible for counteraction of insulin signaling, LAR and PTPalpha may act upon cell surface insulin receptors) [Calera 2000]
Names used in Rattus norvegicus: PTPase [Okada 1986]; PTPPase [Okada 1986]; protein tyrosine phosphatase xi [Nishiwaki 1998]; PTPxi/RPTPbeta [Nishiwaki 1998]; protein tyrosine phosphatase ny [Santos 2005]; protein tyrosine phosphatase eta [Matozo 2006]; PTPeta [Matozo 2006]; PTPetaCD (catalytic domain of protein tyrosine phosphatase eta) [Matozo 2006]; KIM-containing PTP [Noordman 2006]; kinase interaction motif-containing protein tyrosine phosphatases [Noordman 2006]; PCPTP1 [Noordman 2006]; tyrosine-specific MAPK phosphatase [Noordman 2006]; STEP [Braithwaite 2008]; STEP33 (STEP is processed into a 33 kDa isoform by calpain-mediated cleavage, STEP33 retains catalytic activity but is unable to bind to phosphorylated ERK) [Braithwaite 2008]; STEP46 (recombinant enzyme) [Braithwaite 2008]; STEP61 (STEP61 is the normally expressed enzyme form) [Braithwaite 2008]; striatal enriched protein tyrosine phosphatase [Braithwaite 2008]; protein tyrosine phosphatase 1B [Navarrete-Vazquez 2009, Fukuda 2010]; CD45 protein tyrosine phosphatase [Fukuda 2010]; LAR [Fukuda 2010]; leucocyte common antigen-related protein tyrosine phosphatase [Fukuda 2010]; PTP1B [Fukuda 2010]; T-cell protein tyrosine phosphatase [Fukuda 2010]; TCPTP [Fukuda 2010]; protein tyrosine phosphatase [Nakashima 2008]; protein tyrosine phosphatase-PEST [Motohashi 2014]; PTP-PEST [Motohashi 2014]; PTPN12 [Motohashi 2014]

References:
[Tamura 1986] Tamura, S.; Suzuki, Y.; Kikuchi, K.; Tsuiki, S. Identification and characterization of Mg2+-dependent phosphotyrosyl protein phosphatase from rat liver cytosol (1986), Biochem. Biophys. Res. Commun., 140, 212-218.
[Okada 1986] Okada, M.; Owada, K.; Nakagawa, H. [Phosphotyrosine]protein phosphatase in rat brain. A major [phosphotyrosine]protein phosphatase is a 23 kDa protein distinct from acid phosphatase (1986), Biochem. J., 239, 155-162.
[Brunati 1985] Brunati, A.M.; Pinna, L.A. Isolation and partial characterization of distinct species of phosphotyrosyl protein phosphatases from rat spleen (1985), Biochem. Biophys. Res. Commun., 133, 929-936.
[Gallis 1981] Gallis, B.; Bornstein, P.; Brautigan., D.L. Tyrosylprotein kinase and phosphatase activities in membrane vesicles from normal and Rous sarcoma virus-transformed rat cells (1981), Proc. Natl. Acad. Sci. USA, 78, 6689-6693.
[Foulkes 1981] Foulkes, J.G.; Howard, R.F.; Ziemiecki, A. Detection of a novel mammalian protein phosphatase with activity for phosphotyrosine (1981), FEBS Lett., 130, 197-200.
[Foulkes 1983] Foulkes, J.G. Phosphotyrosyl-protein phosphatases (1983), Curr. Top. Microbiol. Immunol., 107, 163-180.
[Nishiwaki 1998] Nishiwaki, T.; Maeda, N.; Noda, M. Characterization and developmental regulation of proteoglycan-type protein-tyrosine phosphatase xi/RPTPbeta isoforms (1998), J. Biochem., 123, 458-467.
[Shintani 1997] Shintani, T.; Maeda, N.; Nishiwaki, T.; Noda, M. Characterization of rat receptor-like protein tyrosine phosphatase gamma isoforms (1997), Biochem. Biophys. Res. Commun., 230, 419-4235.
[Zhang 1995] Zhang, Z.Y. Kinetic and mechanistic characterization of a mammalian protein-tyrosine phosphatase, PTP1 (1995), J. Biol. Chem., 270, 11199-11204.
[Pot 1991] Pot, D.A.; Woodford, T.A.; Remboutsika, E.; Haun, R.S.; Dixon, J.E. Cloning, bacterial expression, purification, and characterization of the cytoplasmic domain of rat LAR, a receptor-like protein tyrosine phosphatase (1991), J. Biol. Chem., 266, 19688-19696.
[Chengalvala 2001] Chengalvala, M.V.; Bapat, A.R.; Hurlburt, W.W.; Kostek, B.; Gonder, D.S.; Mastroeni, R.A.; Frail, D.E. Biochemical characterization of osteo-testicular protein tyrosine phosphatase and its functional significance in rat primary osteoblasts (2001), Biochemistry, 40, 814-821.
[Koul 2000] Koul, A.; Choidas, A.; Treder, M.; Tyagi, A.K.; Drlica, K.; Singh, Y.; Ullrich, A. Cloning and characterization of secretory tyrosine phosphatases of Mycobacterium tuberculosis (2000), J. Bacteriol., 182, 5425-5432.
[Calera 2000] Calera, M.R.; Vallega, G.; Pilch, P.F. Dynamics of protein-tyrosine phosphatases in rat adipocytes (2000), J. Biol. Chem., 275, 6308-6312.
[Seligman 2004] Seligman, J.; Zipser, Y.; Kosower, N.S. Tyrosine phosphorylation, thiol status, and protein tyrosine phosphatase in rat epididymal spermatozoa (2004), Biol. Reprod., 71, 1009-1015.
[Fukaya 2004] Fukaya, Y.; Yamaguchi, M. Characterization of protein tyrosine phosphatase activity in rat liver microsomes: suppressive effect of endogenous regucalcin in transgenic rats (2004), Int. J. Mol. Med., 14, 427-432.
[Madhurantakam 2005] Madhurantakam, C.; Rajakumara, E.; Mazumdar, P.A.; Saha, B.; Mitra, D.; Wiker, H.G.; Sankaranarayanan, R.; Das, A.K. Crystal structure of low-molecular-weight protein tyrosine phosphatase from Mycobacterium tuberculosis at 1.9-A resolution (2005), J. Bacteriol., 187, 2175-2181.
[Easton 2006] Easton, J.B.; Royer, A.R.; Middlemas, D.S. The protein tyrosine phosphatase, Shp2, is required for the complete activation of the RAS/MAPK pathway by brain-derived neurotrophic factor (2006), J. Neurochem., 97, 834-845.
[Santos 2005] Santos, M.A.; Santos, S.M.; Matozo, H.C.; Portugal, R.V.; Iuliano, R.; Fusco, A.; Polikarpov, I. Expression, purification, and characterization of rat protein tyrosine phosphatase eta catalytic domain (2005), Protein Expr. Purif., 41, 113-120.
[Grundner 2005] Grundner, C.; Ng, H.L.; Alber, T. Mycobacterium tuberculosis protein tyrosine phosphatase PtpB structure reveals a diverged fold and a buried active site (2005), Structure, 13, 1625-1634.
[Matozo 2006] Matozo, H.C.; Nascimento, A.S.; Santos, M.A.; Iuliano, R.; Fusco, A.; Polikarpov, I. Crystallization and preliminary X-ray diffraction analysis of rat protein tyrosine phosphatase eta (2006), Acta Crystallogr. Sect. F, 62, 923-925.
[Noordman 2006] Noordman, Y.E.; Jansen, P.A.; Hendriks, W.J. Tyrosine-specific MAPK phosphatases and the control of ERK signaling in PC12 cells (2006), J. Mol. Signal., 1, 2006.
[Braithwaite 2008] Braithwaite, S.P.; Xu, J.; Leung, J.; Urfer, R.; Nikolich, K.; Oksenberg, D.; Lombroso, P.J.; Shamloo, M. Expression and function of striatal enriched protein tyrosine phosphatase is profoundly altered in cerebral ischemia (2008), Eur. J. Neurosci., 27, 2444-2452.
[Noeren-Mueller 2008] Noeren-Mueller, A.; Wilk, W.; Saxena, K.; Schwalbe, H.; Kaiser, M.; Waldmann, H. Discovery of a new class of inhibitors of Mycobacterium tuberculosis protein tyrosine phosphatase B by biology-oriented synthesis (2008), Angew. Chem., 47, 5973-5977.
[Chiaradia 2008] Chiaradia, L.D.; Mascarello, A.; Purificacao, M.; Vernal, J.; Cordeiro, M.N.; Zenteno, M.E.; Villarino, A.; Nunes, R.J.; Yunes, R.A.; Terenzi, H. Synthetic chalcones as efficient inhibitors of Mycobacterium tuberculosis protein tyrosine phosphatase PtpA (2008), Bioorg. Med. Chem. Lett., 18, 6227-6230.
[Rawls 2009] Rawls, K.A.; Lang, P.T.; Takeuchi, J.; Imamura, S.; Baguley, T.D.; Grundner, C.; Alber, T.; Ellman, J.A. Fragment-based discovery of selective inhibitors of the Mycobacterium tuberculosis protein tyrosine phosphatase PtpA (2009), Bioorg. Med. Chem. Lett., 19, 6851-6854.
[Navarrete-Vazquez 2009] Navarrete-Vazquez, G.; Paoli, P.; Leon-Rivera, I.; Villalobos-Molina, R.; Medina-Franco, J.L.; Ortiz-Andrade, R.; Estrada-Soto, S.; Camici, G.; Diaz-Coutino, D.; Gallardo-Ortiz, I.; Martinez-Mayorga, K.; Moreno-Diaz, H. Synthesis, in vitro and computational studies of protein tyrosine phosphatase 1B inhibition of a small library of 2-arylsulfonylaminobenzothiazoles with antihyperglycemic activity (2009), Bioorg. Med. Chem., 17, 3332-3341.
[Fukuda 2010] Fukuda, S.; Ohta, T.; Sakata, S.; Morinaga, H.; Ito, M.; Nakagawa, Y.; Tanaka, M.; Matsushita, M. Pharmacological profiles of a novel protein tyrosine phosphatase 1B inhibitor, JTT-551 (2010), Diabetes Obes. Metab., 12, 299-306.
[Nakashima 2008] Nakashima, S.; Arnold, S.A.; Mahoney, E.T.; Sithu, S.D.; Zhang, Y.P.; D'Souza, S.E.; Shields, C.B.; Hagg, T. Small-molecule protein tyrosine phosphatase inhibition as a neuroprotective treatment after spinal cord injury in adult rats (2008), J. Neurosci., 28, 7293-7303.
[Tan 2009] Tan, L.P.; Wu, H.; Yang, P.Y.; Kalesh, K.A.; Zhang, X.; Hu, M.; Srinivasan, R.; Yao, S.Q. High-throughput discovery of Mycobacterium tuberculosis protein tyrosine phosphatase B (MptpB) inhibitors using click chemistry (2009), Org. Lett., 11, 5102-5105.
[Chandra 2010] Chandra, K.; Dutta, D.; Das, A.K.; Basak, A. Design, synthesis and inhibition activity of novel cyclic peptides against protein tyrosine phosphatase A from Mycobacterium tuberculosis (2010), Bioorg. Med. Chem., 18, 8365-8373.
[Heneberg 2014] Heneberg, P. Reactive nitrogen species and hydrogen sulfide as regulators of protein tyrosine phosphatase activity (2014), Antioxid. Redox Signal., 20, 2191-2209.
[Motohashi 2014] Motohashi, S.; Koizumi, K.; Honda, R.; Maruyama, A.; Palmer, H.E.; Mashima, K. Protein tyrosine phosphatase-PEST (PTP-PEST) regulates mast cell-activating signals in PTP activity-dependent and -independent manners (2014), Cell. Immunol., 289, 128-134.
[Stehle 2012] Stehle, T.; Sreeramulu, S.; Loehr, F.; Richter, C.; Saxena, K.; Jonker, H.R.; Schwalbe, H. The apo-structure of the low molecular weight protein-tyrosine phosphatase A (MptpA) from Mycobacterium tuberculosis allows for better target-specific drug development (2012), J. Biol. Chem., 287, 34569-34582.
[He 2013] He, Y.; Xu, J.; Yu, Z.H.; Gunawan, A.M.; Wu, L.; Wang, L.; Zhang, Z.Y. Discovery and evaluation of novel inhibitors of Mycobacterium protein tyrosine phosphatase B from the 6-hydroxy-benzofuran-5-carboxylic acid scaffold (2013), J. Med. Chem., 56, 832-842.
[Margenat 2015] Margenat, M.; Labandera, A.M.; Gil, M.; Carrion, F.; Purificacao, M.; Razzera, G.; Portela, M.M.; Obal, G.; Terenzi, H.; Pritsch, O.; Duran, R.; Ferreira, A.M.; Villarino, A. New potential eukaryotic substrates of the mycobacterial protein tyrosine phosphatase PtpA hints of a bacterial modulation of macrophage bioenergetics state (2015), Sci. Rep., 5, 8819 .